Data on one enzyme class from the literature (BRENDA) (part 1 of 4)

Natural substrates and products:
- HIF prolyl-4-hydroxylase 2 substrate binding analysis using isolated sequences of the C-terminal oxygen degradation domain DLDLEALAP564YIPADDDFQL mutant M561A/M568A, and the N-terminal oxygen degradation domain DALTLLAP402AAGDTIISLDYG mutant F413Y, overview; Homo sapiens [Pektas 2013]
- isozyme PHD2 is more active on hypoxia-inducible factor-1alpha than on hypoxia-inducible factor-2alpha, whereas PHD1 and PHD3 hydroxylate hypoxia-inducible factor-2alpha more efficiently; Homo sapiens [Fan 2014]
- hypoxia-inducible factor 1 alpha-L-proline + 2-oxoglutarate + O2 -> hypoxia-inducible factor 1alpha-trans-4-hydroxy-L-proline + succinate + CO2; Mus musculus [Arsenault 2016]
- hypoxia-inducible factor 1alpha-L-proline + 2-oxoglutarate + O2 -> hypoxia-inducible factor 1alpha-trans-4-hydroxy-L-proline + succinate + CO2; Homo sapiens [Badawi 2017]
- hypoxia-inducible factor-alpha-L-proline + 2-oxoglutarate + O2 -> hypoxia-inducible factor-alpha-trans-4-hydroxy-L-proline + succinate + CO2; Homo sapiens, Rattus norvegicus, Mus musculus [Sun 2014, Sun 2015, Li 2015, Taylor 2014]
- hypoxia-inducible factor-L-proline + 2-oxoglutarate + O2 -> hypoxia-inducible factor-(4R)-4-hydroxy-L-proline + succinate + CO2; Homo sapiens [Hirsila 2003]
- hypoxia-inducible factor-L-proline + 2-oxoglutarate + O2 -> hypoxia-inducible factor-(4R)-4-hydroxy-L-proline + succinate + CO2 (HIF (hypoxia-inducible factor) is a transcription factor that plays a pivotal role in cellular adaptation to changes in oxygen availability. In the presence of oxygen, HIF is targeted for destruction by an E3 ubiquitin ligase containing the von Hippel-Lindau tumor suppressor protein (pVHL). Human pVHL binds to a short HIF-derived peptide when a conserved proline residue at the core of this peptide is hydroxylated. This protein modifiation may play a key role in mammalian oxygen sensing); Homo sapiens [Ivan 2001]
- hypoxia-inducible factor-L-proline + 2-oxoglutarate + O2 -> hypoxia-inducible factor-(4R)-4-hydroxy-L-proline + succinate + CO2 (hypoxia-inducible factor (HIF) is a transcriptional complex that plays a central role in the regulation of gene expression by oxygen. In oxygenated and iron replete cells, HIF-alpha subunits are rapidly destroyed by a mechanism that involves ubiquitylation by the von Hippel-Lindau tumor suppressor (pVHL) E3 ligase complex. This process is suppressed by hypoxia and iron chelation, allowing transcriptional activation. The interaction between human pVHL and a specific domain of the HIF-1alpha subunit is regulated through hydroxylation of a proline residue (HIF-1alpha P564) by HIF-alpha prolyl-hydroxylase (HIF-PH). HIF-PH functions directly as a cellular oxygen sensor); Homo sapiens [Jaakkola 2001]
- hypoxia-inducible factor-L-proline + 2-oxoglutarate + O2 -> hypoxia-inducible factor-(4R)-4-hydroxy-L-proline + succinate + CO2 (mammalian cells respond to changes in oxygen availability through a conserved pathway that is regulated by the hypoxia-inducible factor (HIF). The alpha subunit of the hypoxia-inducible factor is targeted for degradation under normoxic conditions by a ubiquitin-ligase complex that recognizes a hydroxylated proline residue in hypoxia-inducible factor. HIF prolyl hydroxylase is responsible for this posttranslational modification); Homo sapiens [Bruick 2001]
- hypoxia-inducible factor-L-proline + 2-oxoglutarate + O2 -> hypoxia-inducible factor-(4R)-4-hydroxy-L-proline + succinate + CO2 (mammalian cells respond to changes in oxygen availability through a conserved pathway that is regulated by the hypoxia-inducible factor (HIF). The alpha subunit of the hypoxia-inducible factor is targeted for degradation under normoxic conditions by a ubiquitin-ligase complex that recognizes a hydroxylated proline residue in hypoxia-inducible factor. HIF prolyl is responsible for this posttranslational modification); Homo sapiens [Bruick 2001]
- hypoxia-inducible factor-L-proline + 2-oxoglutarate + O2 -> hypoxia-inducible factor-trans-4-hydroxy-L-proline + succinate + CO2; Homo sapiens, Megalobrama amblycephala, Mytilus galloprovincialis, Mus musculus [Pappalardi 2011, Masson 2012, Geng 2011, Pektas 2013, Cao 2012, Chen 2016, Tarhonskaya 2014, Pektas 2015, Osipyants 2017, Fan 2014, Hong 2014, Miikkulainen 2017, Bishop 2015, Giannetto 2015, Kapitsinou 2016, Kozlova 2017, Dengler 2021]
- hypoxia-inducible factor-L-proline + 2-oxoglutarate + O2 -> hypoxia-inducible factor-trans-4-hydroxy-L-proline + succinate + CO2 (HIF1alpha is a better substrate than HIF2alpha for PHD2); Homo sapiens [Pappalardi 2011]
- hypoxia-inducible factor-L-proline + 2-oxoglutarate + O2 -> hypoxia-inducible factor-trans-4-hydroxy-L-proline + succinate + CO2 (PHD2 hydroxylates Pro402 and/or Pro564 of HIF-1alpha); Homo sapiens [Flagg 2012]
- hypoxia-inducible factor-L-proline + 2-oxoglutarate + O2 -> hypoxia-inducible factor-trans-4-hydroxy-L-proline + succinate + CO2 (hypoxia-inducible factor 1alpha is hydroxylated at Pro402 and Pro564); Drosophila melanogaster, Caenorhabditis elegans [Wang 2015]
- hypoxia-inducible factor-L-proline + 2-oxoglutarate + O2; comment, then products: PHD enzymes hydroxylates HIF-alpha at prolyl residues present in the transcriptional activation domain N-TAD hypoxia-inducible factor-trans-4-hydroxy-L-proline + succinate + CO2; Homo sapiens [Cavadas 2013]
- hypoxia-inducible factor-proline + 2-oxoglutarate + O2 -> hypoxia-inducible factor-(3S)-3-hydroxy-proline + succinate + CO2 (HIF-1alpha); Homo sapiens [Kwon 2011, Nguyen 2013]

Substrates and products:
- prolyl hydroxylation is not assigned on any of the teste non-HIF substrate sites. Recombinant PHD enzymes provide no support for the wide range of non-HIF PHD substrates reported; Homo sapiens [Cockman 2019]
- substrate selectivity of PHD2 by kinetic competition assays, varied ionic strength, and global protein flexibility using amide H/D exchange, overview; Homo sapiens [Pektas 2013]
- the enzyme requires long peptide substrates. No hydroxylation of: Leu-Ala-Pro, Leu-Ala-Pro-Tyr, Leu-Glu-Met-Leu-Ala-Pro, and Leu-Glu-Met-Leu-Ala-Pro-Tyr; Homo sapiens [Hirsila 2003]
- the substrate contains a C-terminal and a N-terminal oxygen-dependent degradation domain, as well as a C-terminal transactivation domain; Homo sapiens [Pappalardi 2011]
- the subtrate contains a C-terminal and a N-terminal oxygen-dependent degradation domain, as well as a C-terminal transactivation domain; Homo sapiens [Pappalardi 2011]
- DALDLEMLAPYISMDDDFQL + 2-oxoglutarate + O2 -> ? (a HIF-3alpha peptide. Vmax is 120% of the activity with DLDLEMLAPYIPMDDDFQL); Homo sapiens [Hirsila 2003]
- DALDLEMLAPYISMDDDFQL + 2-oxoglutarate + O2 -> DALDLEMLA-((4R)-4-hydroxy-L-proline)-YISMDDDFQL + succinate + CO2 (a HIF-3alpha peptide. Vmax is 120% of the activity with DLDLEMLAPYIPMDDDFQL); Homo sapiens [Hirsila 2003]
- DALDLEMLAPYISMDDDFQL + 2-oxoglutarate + O2 -> DALDLEMLA-((4R)-4-hydroxy-L-proline)-YISMDDDFQL + succinate + CO2 (a HIF-3alpha peptide. Vmax is 150% of the activity with DLDLEMLAPYIPMDDDFQL); Homo sapiens [Hirsila 2003]
- DALTLLAPAAGDTIISLDF + 2-oxoglutarate + O2 -> DALTLLA-((4R)-4-hydroxy-L-proline)-AAGDTIISLDF + succinate + CO2 (hybrid substrate derived from C-terminal and N-terminal oxygen-dependent degradation domain); Homo sapiens [Mbenza 2021]
- DALTLLAPAAGDTIISLDF + 2-oxoglutarate + O2 -> DLDLEMLA-((4R)-4-hydroxy-L-proline)-AAGDTIISLDF + succinate + CO2 (substrate derived from N-terminal oxygen-dependent degradation domain); Homo sapiens [Mbenza 2021]
- DALTLLAPAAGDTIISLFG + 2-oxoglutarate + O2 -> DALTLLA-((4R)-4-hydroxy-L-proline)-AAGDTIISLFG + succinate + CO2 (N-terminal hydroxylation site of HIF-1alpha, Vmax is 100% of the activity with DLDLEMLAPYIPMDDDFQL); Homo sapiens [Hirsila 2003]
- DALTLLAPAAGDTIISLFG + 2-oxoglutarate + O2 -> DALTLLA-((4R)-4-hydroxy-L-proline)-AAGDTIISLFG + succinate + CO2 (N-terminal hydroxylation site of HIF-1alpha, Vmax is 60% of the activity with DLDLEMLAPYIPMDDDFQL); Homo sapiens [Hirsila 2003]
- DLDLEALAPYIPADDDFQL + 2-oxoglutarate + O2 -> DLDLEALA-((4R)-4-hydroxy-L-proline)-YIPADDDFQL + succinate + CO2; Homo sapiens [Pektas 2015]
- DLDLEMLAPAIPMDDDFQL + 2-oxoglutarate + O2 -> DLDLEMLA-((4R)-4-hydroxy-L-proline)-AIPMDDDFQL + succinate + CO2 (Vmax is 100% of the activity with DLDLEMLAPYIPMDDDFQL); Homo sapiens [Hirsila 2003]
- DLDLEMLAPGIPMDDDFQL + 2-oxoglutarate + O2 -> DLDLEMLA-((4R)-4-hydroxy-L-proline)-GIPMDDDFQL + succinate + CO2 (Vmax is 100% of the activity with DLDLEMLAPYIPMDDDFQL); Homo sapiens [Hirsila 2003]
- DLDLEMLAPYIPMD + 2-oxoglutarate + O2 -> DLDLEMLA-((4R)-4-hydroxy-L-proline)-YIPMD + succinate + CO2 (Vmax is 100% of the activity with DLDLEMLAPYIPMDDDFQL); Homo sapiens [Hirsila 2003]
- DLDLEMLAPYIPMDD + 2-oxoglutarate + O2 -> DLDLEMLA-((4R)-4-hydroxy-L-proline)-YIPMDD + succinate + CO2 (Vmax is 100% of the activity with DLDLEMLAPYIPMDDDFQL); Homo sapiens [Hirsila 2003]
- DLDLEMLAPYIPMDDDF + 2-oxoglutarate + O2 -> DLDLEMLA-((4R)-4-hydroxy-L-proline)-YIPMDDDF + succinate + CO2 (Vmax is 100% of the activity with DLDLEMLAPYIPMDDDFQL); Homo sapiens [Hirsila 2003]
- DLDLEMLAPYIPMDDDFQL + 2-oxoglutarate + O2 -> ?; Homo sapiens, Mus musculus [Chan 2015]
- DLDLEMLAPYIPMDDDFQL + 2-oxoglutarate + O2 -> DLDLEMLA-((4R)-4-hydroxy-L-proline)-YIPMDDDFQL + succinate + CO2; Homo sapiens [Hirsila 2003]
- DLDLEMLAPYIPMDDDFQL + 2-oxoglutarate + O2 -> DLDLEMLA-((4R)-4-hydroxy-L-proline)-YIPMDDDFQL + succinate + CO2 (peptide derived from HIF-1alpha); Homo sapiens [Koivunen 2018]
- DLDLEMLAPYIPMDDDFQL + 2-oxoglutarate + O2 -> DLDLEMLA-((4R)-4-hydroxy-L-proline)-YIPMDDDFQL + succinate + CO2 (substrate derived from C-terminal oxygen-dependent degradation domain); Homo sapiens [Mbenza 2021]
- DLDLEMLAPYIPMDDDFQLRSFDQ + 2-oxoglutarate + O2 -> DLDLEMLA-((4R)-4-hydroxy-L-proline)-YIPMDDDFQLRSFDQ + succinate + CO2 (Vmax is 100% of the activity with DLDLEMLAPYIPMDDDFQL); Homo sapiens [Hirsila 2003]
- DLDLEMLAPYIPTIISLDF + 2-oxoglutarate + O2 -> DLDLEMLA-((4R)-4-hydroxy-L-proline)-YIPTIISLDF + succinate + CO2 (hybrid substrate derived from C-terminal and N-terminal oxygen-dependent degradation domain); Homo sapiens [Mbenza 2021]
- DLEMLAPYIPMDDDFQL + 2-oxoglutarate + O2 -> DLEMLA-((4R)-4-hydroxy-L-proline)-YIPMDDDFQL + succinate + CO2 (Vmax is 100% of the activity with DLDLEMLAPYIPMDDDFQL); Homo sapiens [Hirsila 2003]
- EEPDLSCLAPFVDTYDMMQM + 2-oxoglutarate + O2 -> ? (hydroxylation site of Caenorhabditis elegans HIF-alpha. Vmax is 60% of the activity with DLDLEMLAPYIPMDDDFQL); Homo sapiens [Hirsila 2003]
- EEPDLSCLAPFVDTYDMMQM + 2-oxoglutarate + O2 -> ? (hydroxylation site of Caenorhabditis elegans HIF-alpha. Vmax is 80% of the activity with DLDLEMLAPYIPMDDDFQL); Homo sapiens [Hirsila 2003]
- ELDLETLAPYIPMDGEDFQ + 2-oxoglutarate + O2 -> ? (C-terminal hydroxylation site of HIF-2alpha. Vmax is 100% of the activity with DLDLEMLAPYIPMDDDFQL); Homo sapiens [Hirsila 2003]
- ELDLETLAPYIPMDGEDFQ + 2-oxoglutarate + O2 -> ? (C-terminal hydroxylation site of HIF-2alpha. Vmax is 70% of the activity with DLDLEMLAPYIPMDDDFQL); Homo sapiens [Hirsila 2003]
- ELDLETLAPYIPMDGEDFQ + 2-oxoglutarate + O2 -> ELDLETLA-((4R)-4-hydroxy-L-proline)-YIPMDGEDFQ + succinate + CO2 (C-terminal hydroxylation site of HIF-2alpha. Vmax is 80% of the activity with DLDLEMLAPYIPMDDDFQL); Homo sapiens [Hirsila 2003]
- EMLAPYIPMDD + 2-oxoglutarate + O2 -> EMLA-((4R)-4-hydroxy-L-proline)-YIPMDD + succinate + CO2 (Vmax is 30% of the activity with DLDLEMLAPYIPMDDDFQL); Homo sapiens [Hirsila 2003]
- EMLAPYIPMDDDFQL + 2-oxoglutarate + O2 -> EMLA-((4R)-4-hydroxy-L-proline)-YIPMDDDFQL + succinate + CO2 (Vmax is 100% of the activity with DLDLEMLAPYIPMDDDFQL); Homo sapiens [Hirsila 2003]
- EMLAPYIPMDDDFQL + 2-oxoglutarate + O2 -> EMLA-((4R)-4-hydroxy-L-proline)-YIPMDDDFQL + succinate + CO2 (Vmax is 80% of the activity with DLDLEMLAPYIPMDDDFQL); Homo sapiens [Hirsila 2003]
- EPEELAQLAPTPGDAIISLD + 2-oxoglutarate + O2 -> ? (N-terminal hydroxylation site of HIF-2alpha. Vmax is 30% of the activity with DLDLEMLAPYIPMDDDFQL); Homo sapiens [Hirsila 2003]
- EPEELAQLAPTPGDAIISLD + 2-oxoglutarate + O2 -> ? (N-terminal hydroxylation site of HIF-2alpha. Vmax is 70% of the activity with DLDLEMLAPYIPMDDDFQL); Homo sapiens [Hirsila 2003]
- EPEELAQLAPTPGDAIISLD + 2-oxoglutarate + O2 -> ? (N-terminal hydroxylation site of HIF-2alpha. Vmax is 80% of the activity with DLDLEMLAPYIPMDDDFQL); Homo sapiens [Hirsila 2003]
- hypoxia-inducible factor HIF1alpha-L-proline + 2-oxoglutarate + O2 -> hypoxia-inducible factor HIF1alpha-trans-4-hydroxy-L-proline + succinate + CO2; Homo sapiens [Cockman 2019]
- hypoxia-inducible factor HIF2alpha-L-proline + 2-oxoglutarate + O2 -> hypoxia-inducible factor HIF2alpha-trans-4-hydroxy-L-proline + succinate + CO2; Homo sapiens [Cockman 2019]
- hypoxia-inducible factor HIF3alpha-L-proline + 2-oxoglutarate + O2 -> hypoxia-inducible factor HIF3alpha-trans-4-hydroxy-L-proline + succinate + CO2; Homo sapiens [Cockman 2019]
- hypoxia-inducible factor-alpha-L-proline + 2-oxoglutarate + O2 -> hypoxia-inducible factor-alpha-trans-4-hydroxy-L-proline + succinate + CO2; Homo sapiens [Sun 2014]
- hypoxia-inducible factor-L-proline + 2-oxoglutarate + O2 -> hypoxia-inducible factor-(4R)-4-hydroxy-L-proline + succinate + CO2; Homo sapiens [Jaakkola 2001]
- hypoxia-inducible factor-L-proline + 2-oxoglutarate + O2 -> hypoxia-inducible factor-(4R)-4-hydroxy-L-proline + succinate + CO2 (target proline residue: Pro564 in human HIF-alpha. A control peptide in which the target proline residue is replaced by alanine is not modified); Homo sapiens [Bruick 2001]
- hypoxia-inducible factor-L-proline + 2-oxoglutarate + O2 -> hypoxia-inducible factor-(4R)-4-hydroxy-L-proline + succinate + CO2 (target proline residue: Pro564 in human HIF-alpha. A control peptide in which the target proline residue is replaced by alanine is not modified. The endogenous HIF prolyl hydroxylase, HPH-1 generates by in vitro transcription/translation does not modify peptides containing the L562A, A563G, or Y565A mutations. However, a peptide containing the Pro567 to Gly mutation is an equal, if not better, substrate for the human HPH enzymes); Homo sapiens [Bruick 2001]
- hypoxia-inducible factor-L-proline + 2-oxoglutarate + O2 -> hypoxia-inducible factor-(4R)-4-hydroxy-L-proline + succinate + CO2 (target proline residue: Pro564 in human HIF-alpha. A control peptide in which the target proline residue is replaced by alanine is not modified. The recombinant HPH-2 purified from Escherichia coli does not modify peptides containing the L562A, A563G, or Y565A mutations. However, a peptide containing the Pro567 to Gly mutation is an equal, if not better, substrate for the human HPH enzymes); Homo sapiens [Bruick 2001]
- hypoxia-inducible factor-L-proline + 2-oxoglutarate + O2 -> hypoxia-inducible factor-trans-4-hydroxy-L-proline + succinate + CO2; Homo sapiens, Mus musculus [Cavadas 2013, Tong 2019]
- hypoxia-inducible factor-L-proline + 2-oxoglutarate + O2 -> hypoxia-inducible factor-trans-4-hydroxy-L-proline + succinate + CO2 (differential regulation of HIF1alpha and HIF2alpha at the N-terminal oxygen-dependent degradation domain site by PHD2); Homo sapiens [Pappalardi 2011]
- hypoxia-inducible factor-L-proline + 2-oxoglutarate + O2 -> hypoxia-inducible factor-trans-4-hydroxy-L-proline + succinate + CO2 (hydroxylation at P402 and P564); Homo sapiens [Masson 2012]
- hypoxia-inducible factor-L-proline + 2-oxoglutarate + O2 -> hypoxia-inducible factor-trans-4-hydroxy-L-proline + succinate + CO2 (hydroxylation of the proline residue in the HIF-1alpha (556-574) peptide substrate, sequence of residues 556-574: DLDLEMLAPYIPMDDDFQL); Homo sapiens [Geng 2011]
- hypoxia-inducible factor-L-proline + 2-oxoglutarate + O2 -> hypoxia-inducible factor-trans-4-hydroxy-L-proline + succinate + CO2 (the HIF1alpha C-terminal oxygen-dependent degradation domain is highly preferred for hydroxylation, no N-terminal oxygen-dependent degradation domain hydroxylation for both HIF2alpha and HIF1alpha); Homo sapiens [Pappalardi 2011]
- hypoxia-inducible factor-L-proline + 2-oxoglutarate + O2 -> hypoxia-inducible factor-trans-4-hydroxy-L-proline + succinate + CO2 (the PHD1 reaction at the N-terminal oxygen-dependent degradation domain site shows low level hydroxylation); Homo sapiens [Pappalardi 2011]
- hypoxia-inducible factor-L-proline + 2-oxoglutarate + O2 PHD enzymes hydroxylates HIF-alpha at prolyl residues present in the transcriptional activation domain N-TAD; products: hypoxia-inducible factor-trans-4-hydroxy-L-proline + succinate + CO2; Homo sapiens [Cavadas 2013]
- hypoxia-inducible factor-L-proline peptide + 2-oxoglutarate + O2 -> hypoxia-inducible factor-trans-4-hydroxy-L-proline peptide + succinate + CO2 (peptide substrate is a peptide derived from the natural sequence of HIF-1alpha residues 556-574; product: hydroxylation at Pro564); Homo sapiens [Flagg 2012]
- hypoxia-inducible factor1alpha C-terminal oxygen-dependent degradation domain-L-proline + 2-oxoglutarate + O2 -> hypoxia-inducible factor1alpha C-terminal oxygen-dependent degradation domain-trans-4-hydroxy-L-proline + succinate + CO2; Homo sapiens [Pappalardi 2011]
- hypoxia-inducible factor1alpha C-terminal oxygen-dependent degradation domain-L-proline + 2-oxoglutarate + O2 -> hypoxia-inducible factor1alpha C-terminal oxygen-dependent degradation domain-trans-4-hydroxy-L-proline + succinate + CO2 (low activity); Homo sapiens [Pappalardi 2011]
- hypoxia-inducible factor1alpha N-terminal oxygen-dependent degradation domain-L-proline + 2-oxoglutarate + O2 -> hypoxia-inducible factor1alpha N-terminal oxygen-dependent degradation domain-trans-4-hydroxy-L-proline + succinate + CO2; Homo sapiens [Pappalardi 2011]
- hypoxia-inducible factor1alpha N-terminal oxygen-dependent degradation domain-L-proline + 2-oxoglutarate + O2 -> hypoxia-inducible factor1alpha N-terminal oxygen-dependent degradation domain-trans-4-hydroxy-L-proline + succinate + CO2 (low activity); Homo sapiens [Pappalardi 2011]
- hypoxia-inducible factor2alpha C-terminal oxygen dependent degradation domain-L-proline + 2-oxoglutarate + O2 -> hypoxia-inducible factor2alpha C-terminal oxygen dependent degradation domain-trans-4-hydroxy-L-proline + succinate + CO2; Homo sapiens [Pappalardi 2011]
- hypoxia-inducible factor2alpha C-terminal oxygen-dependent degradation domain-L-proline + 2-oxoglutarate + O2 -> hypoxia-inducible factor2alpha C-terminal oxygen-dependent degradation domain-trans-4-hydroxy-L-proline + succinate + CO2; Homo sapiens [Pappalardi 2011]
- hypoxia-inducible factor2alpha N-terminal oxygen dependent degradation domain-L-proline + 2-oxoglutarate + O2 -> hypoxia-inducible factor2alpha N-terminal oxygen dependent degradation domain-trans-4-hydroxy-L-proline + succinate + CO2; Homo sapiens [Pappalardi 2011]
- L-ascorbate + 2-oxoglutarate + O2 -> ? + succinate + CO2 (L-ascorbate is a co-substrate of HIF prolyl hydroxylase PHD that may compete for the binding site of 2-oxoglutarate in the enzyme active center); Homo sapiens [Osipyants 2018]
- LAPYIPMDDDFQL + 2-oxoglutarate + O2 -> LA-((4R)-4-hydroxy-L-proline)-YIPMDDDFQL + succinate + CO2 (Vmax is 90% of the activity with DLDLEMLAPYIPMDDDFQL); Homo sapiens [Hirsila 2003]

Enzyme: EC 1.14.11.29: hypoxia-inducible factor-proline dioxygenase.
Synonyms: EGLN, EGLN1, Egln2, EGLN3, factor inhibiting HIF, FIH, HIF hydroxylase, HIF prolyl, HIF prolyl 4-hydroxylase, HIF prolyl hydroxylase, HIF-1alpha PHD3, HIF-1alpha prolyl hydroxylase 3, HIF-alpha prolyl-hydroxylase, HIF-P4H-1, HIF-P4H-2, HIF-P4H-3, HIF-PH, Hif-prolyl hydroxylase, HIF-prolyl hydroxylase domain 2, HIF-prolyl hydroxylase-2, HPH-1, HPH-2, HPH-3, hydroxylase domain enzyme, hypoxia-inducible factor prolyl hydroxylase 2, hypoxia-inducible factor prolyl hydroxylase domain 2, PHD, PHD1, PHD2, PHD3, proline hydroxylase domain 2, prolyl 4-hydroxylase, prolyl hydroxylase, prolyl hydroxylase domain, prolyl hydroxylase domain protein, prolyl hydroxylase domain protein 2, prolyl hydroxylase-2, prolyl-4-hydroxylase 2, prolyl-4-hydroxylase domain 2
Protein:
- Homo sapiens, Drosophila melanogaster, Caenorhabditis elegans, Mus musculus [Ivan 2001, Jaakkola 2001, Bruick 2001, Cavadas 2013, Masson 2012, Nguyen 2013, Geng 2011, Flagg 2012, Pektas 2013, Cao 2012, Fan 2014, Hong 2014, Bishop 2015, Badawi 2017, Wang 2015, Kapitsinou 2016, Kozlova 2017, BRENDA reference 764560]
- isozyme PHD2; Homo sapiens [Kwon 2011]
- A0A0K0M9M3; Mytilus galloprovincialis [Giannetto 2015]
- A0A140EDB6; Megalobrama amblycephala [Chen 2016]
- Egln1 (P59722); Rattus norvegicus [Li 2015]
- EGLN1 (Q9GZT9); Homo sapiens [Tarhonskaya 2014, Pektas 2015, Sun 2014, Sun 2015, Li 2015, Osipyants 2018, Mbenza 2021, Koivunen 2018]
- EGLN1 (Q9GZT9), EGLN3 (Q9H6Z9) (EGLN1 (Q9GZT9): HIF-P4H-2; EGLN3 (Q9H6Z9): HIF-P4H-3); Homo sapiens [Hirsila 2003]
- Egln2 (Q91YE2); Mus musculus [Arsenault 2016]
- EGLN2 (Q96KS0), EGLN1 (Q9GZT9) (EGLN2 (Q96KS0): HPH-3; EGLN1 (Q9GZT9): HPH-2); Homo sapiens [Bruick 2001]
- EGLN2 (Q96KS0), EGLN1 (Q9GZT9), EGLN3 (Q9H6Z9); Homo sapiens [Osipyants 2017, Chan 2015, Cockman 2019]
- EGLN2 (Q96KS0), EGLN1 (Q9GZT9), EGLN3 (Q9H6Z9) (EGLN2 (Q96KS0): isozyme PHD1; EGLN1 (Q9GZT9): isozyme PHD2; EGLN3 (Q9H6Z9): isozyme PHD3); Homo sapiens [Pappalardi 2011]
- Egln3 (Q91UZ4); Mus musculus [Taylor 2014]
- Egln3 (Q91UZ4) (C57BL/6 mice); Mus musculus [Tong 2019]
- Egln3 (Q91UZ4), Egln2 (Q91YE2), Egln1 (Q91YE3); Mus musculus [Chan 2015]
- EGLN3 (Q9H6Z9); Homo sapiens [Miikkulainen 2017]
- P4htm (Q8BG58); Mus musculus [Dengler 2021]
- P4HTM (Q9NXG6); Homo sapiens [Myllykoski 2021]

References:
[Hirsila 2003] Hirsila, M.; Koivunen, P.; Gunzler, V.; Kivirikko, K.I.; Myllyharju, J. Characterization of the human prolyl 4-hydroxylases that modify the hypoxia-inducible factor (2003), J. Biol. Chem., 278, 30772-30780.
[Ivan 2001] Ivan, M.; Kondo, K.; Yang, H.F.; Kim, W.; Valiando, J.; Ohh, M.; Salic, A.; Asara, J.M.; Lane, W.S.; Kaelin, W.G. HIF alpha targeted for VHL-mediated destruction by proline hydroxylation: Implications for O2 sensing (2001), Science, 292, 464-468.
[Jaakkola 2001] Jaakkola, P.; Mole, D.R.; Tian, Y.M.; Wilson, M.I.; Gielbert, J.; Gaskell, S.J.; von Kriegsheim, A.; Hebestreit, H.F.; Mukherji, M.; Schofield, C.J.; Maxwell, P.H.; Pugh, C.W.; Ratcliffe, P.J. Targeting of HIF-alpha to the von Hippel-Lindau ubiquitylation complex by O2-regulated prolyl hydroxylation (2001), Science, 292, 468-472.
[Bruick 2001] Bruick, R.K.; McKnight, S.L. A conserved family of prolyl-4-hydroxylases that modify HIF (2001), Science, 294, 1337-1340.
[Pappalardi 2011] Pappalardi, M.B.; McNulty, D.E.; Martin, J.D.; Fisher, K.E.; Jiang, Y.; Burns, M.C.; Zhao, H.; Ho, T.; Sweitzer, S.; Schwartz, B.; Annan, R.S.; Copeland, R.A.; Tummino, P.J.; Luo, L. Biochemical characterization of human HIF hydroxylases using HIF protein substrates that contain all three hydroxylation sites (2011), Biochem. J., 436, 363-369.
[Kwon 2011] Kwon, H.S.; Choi, Y.K.; Kim, J.W.; Park, Y.K.; Yang, E.G.; Ahn, D.R. Inhibition of a prolyl hydroxylase domain (PHD) by substrate analog peptides (2011), Bioorg. Med. Chem. Lett., 21, 4325-4328.
[Cavadas 2013] Cavadas, M.A.; Nguyen, L.K.; Cheong, A. Hypoxia-inducible factor (HIF) network: insights from mathematical models (2013), Cell Commun. Signal., 11, 42.
[Masson 2012] Masson, N.; Singleton, R.S.; Sekirnik, R.; Trudgian, D.C.; Ambrose, L.J.; Miranda, M.X.; Tian, Y.M.; Kessler, B.M.; Schofield, C.J.; Ratcliffe, P.J. The FIH hydroxylase is a cellular peroxide sensor that modulates HIF transcriptional activity (2012), EMBO Rep., 13, 251-257.
[Nguyen 2013] Nguyen, L.K.; Cavadas, M.A.; Scholz, C.C.; Fitzpatrick, S.F.; Bruning, U.; Cummins, E.P.; Tambuwala, M.M.; Manresa, M.C.; Kholodenko, B.N.; Taylor, C.T.; Cheong, A. A dynamic model of the hypoxia-inducible factor 1alpha (HIF-1alpha) network (2013), J. Cell Sci., 126, 1454-1463.
[Geng 2011] Geng, Z.; Zhu, J.; Cao, J.; Geng, J.; Song, X.; Zhang, Z.; Bian, N.; Wang, Z. Effects of polynitrogen compounds on the activity of recombinant human HIF-1alpha prolyl hydroxylase 3 in E. coli (2011), J. Inorg. Biochem., 105, 391-399.
[Flagg 2012] Flagg, S.C.; Martin, C.B.; Taabazuing, C.Y.; Holmes, B.E.; Knapp, M.J. Screening chelating inhibitors of HIF-prolyl hydroxylase domain 2 (PHD2) and factor inhibiting HIF (FIH) (2012), J. Inorg. Biochem., 113, 25-30.
[Pektas 2013] Pektas, S.; Knapp, M.J. Substrate preference of the HIF-prolyl hydroxylase-2 (PHD2) and substrate-induced conformational change (2013), J. Inorg. Biochem., 126, 55-60.
[Cao 2012] Cao, J.; Geng, Z.; Ma, X.; Wen, J.; Yin, Y.; Wang, Z. Evidence for inhibition of HIF-1alpha prolyl hydroxylase 3 activity by four biologically active tetraazamacrocycles (2012), Org. Biomol. Chem., 10, 3913-3923.
[Chen 2016] Chen, N.; Huang, C.H.; Chen, B.X.; Liu, H.; Wang, W.M.; Gul, Y.; Wang, H.L. Alternative splicing transcription of Megalobrama amblycephala HIF prolyl hydroxylase PHD3 and up-regulation of PHD3 by HIF-1alpha (2016), Biochem. Biophys. Res. Commun., 469, 737-742 .
[Tarhonskaya 2014] Tarhonskaya, H.; Chowdhury, R.; Leung, I.K.; Loik, N.D.; McCullagh, J.S.; Claridge, T.D.; Schofield, C.J.; Flashman, E. Investigating the contribution of the active site environment to the slow reaction of hypoxia-inducible factor prolyl hydroxylase domain 2 with oxygen (2014), Biochem. J., 463, 363-372 .
[Pektas 2015] Pektas, S.; Taabazuing, C.Y.; Knapp, M.J. Increased turnover at limiting O2 concentrations by the Thr387 -> Ala variant of HIF-prolyl hydroxylase PHD2 (2015), Biochemistry, 54, 2851-2857 .
[Osipyants 2017] Osipyants, A.; Smirnova, N.; Khristichenko, A.; Hushpulian, D.; Nikulin, S.; Chubar, T.; Zakhariants, A.; Tishkov, V.; Gazaryan, I.; Poloznikov, A. Enzyme–substrate reporters for evaluation of substrate specificity of HIF prolyl hydroxylase isoforms (2017), Biochemistry, 82, 1207-1214 .
[Fan 2014] Fan, L.; Li, J.; Yu, Z.; Dang, X.; Wang, K. The hypoxia-inducible factor pathway, prolyl hydroxylase domain protein inhibitors, and their roles in bone repair and regeneration (2014), BioMed Res. Int., 2014, 239356 .
[Hong 2014] Hong, Y.R.; Kim, H.T.; Ro, S.; Cho, J.M.; Lee, S.H.; Kim, I.S.; Jung, Y.H. Discovery of novel 2-[2-(3-hydroxy-pyridin-2-yl)-thiazol-4-yl]-acetamide derivatives as HIF prolyl 4-hydroxylase inhibitors; SAR, synthesis and modeling evaluation (2014), Bioorg. Med. Chem. Lett., 24, 3142-3145 .
[Miikkulainen 2017] Miikkulainen, P.; Hoegel, H.; Rantanen, K.; Suomi, T.; Kouvonen, P.; Elo, L.L.; Jaakkola, P.M. HIF prolyl hydroxylase PHD3 regulates translational machinery and glucose metabolism in clear cell renal cell carcinoma (2017), Cancer Metab., 5, 5-5 .
[Bishop 2015] Bishop, T.; Ratcliffe, P.J. HIF hydroxylase pathways in cardiovascular physiology and medicine (2015), Circ. Res., 117, 65-79 .
[Badawi 2017] Badawi, Y.; Shi, H. Relative contribution of prolyl hydroxylase-dependent and -independent degradation of HIF-1alpha by proteasomal pathways in cerebral ischemia (2017), Front. Neurosci., 11, 239 .
[Wang 2015] Wang, L.; Cui, S.; Ma, L.; Kong, L.; Geng, X. Current advances in the novel functions of hypoxia-inducible factor and prolyl hydroxylase in invertebrates (2015), Insect Mol. Biol., 24, 634-648 .
[Giannetto 2015] Giannetto, A.; Maisano, M.; Cappello, T.; Oliva, S.; Parrino, V.; Natalotto, A.; De Marco, G.; Barberi, C.; Romeo, O.; Mauceri, A.; Fasulo, S. Hypoxia-inducible factor alpha and Hif-prolyl hydroxylase characterization and gene expression in short-time air-exposed Mytilus galloprovincialis (2015), Mar. Biotechnol., 17, 768-781 .
[Kapitsinou 2016] Kapitsinou, P.P.; Rajendran, G.; Astleford, L.; Michael, M.; Schonfeld, M.P.; Fields, T.; Shay, S.; French, J.L.; West, J.; Haase, V.H. The endothelial prolyl-4-hydroxylase domain 2/hypoxia-inducible factor 2 axis regulates pulmonary artery pressure in mice (2016), Mol. Cell. Biol., 36, 1584-1594 .
[Arsenault 2016] Arsenault, P.R.; Song, D.; Chung, Y.J.; Khurana, T.S.; Lee, F.S. The zinc finger of prolyl hydroxylase domain protein 2 is essential for efficient hydroxylation of hypoxia-inducible factor alpha (2016), Mol. Cell. Biol., 36, 2328-2343 .
[Kozlova 2017] Kozlova, N.; Wottawa, M.; Katschinski, D.M.; Kristiansen, G.; Kietzmann, T. Hypoxia-inducible factor prolyl hydroxylase 2 (PHD2) is a direct regulator of epidermal growth factor receptor (EGFR) signaling in breast cancer (2017), Oncotarget, 8, 9885-9898 .
[Chan 2015] Chan, M.C.; Atasoylu, O.; Hodson, E.; Tumber, A.; Leung, I.K.; Chowdhury, R.; Gomez-Perez, V.; Demetriades, M.; Rydzik, A.M.; Holt-Martyn, J.; Tian, Y.M.; Bishop, T.; Claridge, T.D.; Kawamura, A.; Pugh, C.W.; Ratcliffe, P.J.; Schofield, C.J. Potent and selective triazole-based inhibitors of the hypoxia-inducible factor prolyl-hydroxylases with activity in the murine brain (2015), PLoS ONE, 10, e0132004 .
[Sun 2014] Sun, W.; Jelkmann, W.; Depping, R. Prolyl-4-hydroxylase 2 enhances hypoxia-induced glioblastoma cell death by regulating the gene expression of hypoxia-inducible factor-alpha (2014), Cell Death Dis., 5, e1322 .
[Sun 2015] Sun, W.; Kosyna, F.K.; Jelkmann, W.; Depping, R. Prolyl-4-hydroxylase 2 potentially contributes to hepatocellular carcinoma-associated erythrocytosis by maintaining hepatocyte nuclear factor-4alpha expression (2015), Cell. Physiol. Biochem., 37, 2257-2264 .
[Li 2015] Li, J.; Yuan, W.; Jiang, S.; Ye, W.; Yang, H.; Shapiro, I.M.; Risbud, M.V. Prolyl-4-hydroxylase domain protein 2 controls NF-kappaB/p65 transactivation and enhances the catabolic effects of inflammatory cytokines on cells of the nucleus pulposus (2015), J. Biol. Chem., 290, 7195-7207 .
[Taylor 2014] Taylor, C.T.; Scholz, C.C. A PHD in macrophage survival (2014), J. Leukoc. Biol., 96, 365-375 .
[Osipyants 2018] Osipyants, A.I.; Poloznikov, A.A.; Smirnova, N.A.; Hushpulian, D.M.; Khristichenko, A.Y.; Chubar, T.A.; Zakhariants, A.A.; Ahuja, M.; Gaisina, I.N.; Thomas, B.; Brown, A.M.; Gazaryan, I.G.; Tishkov, V.I. L-ascorbic acid A true substrate for HIF prolyl hydroxylase? (2018), Biochimie, 147, 46-54 .
[Tong 2019] Tong, J.; Yu, F.C.; Li, Y.; Wei, Q.; Li, C.; Zhen, P.; Zhang, G. Prolyl 4-hydroxylase domain protein 3-inhibited smooth-muscle-cell dedifferentiation improves cardiac perivascular fibrosis induced by obstructive sleep apnea (2019), BioMed Res. Int., 2019, 9174218 .
[Mbenza 2021] Mbenza, N.M.; Nasarudin, N.; Vadakkedath, P.G.; Patel, K.; Ismail, A.Z.; Hanif, M.; Wright, L.J.; Sarojini, V.; Hartinger, C.G.; Leung, I.K.H. Carbon monoxide is an inhibitor of HIF prolyl hydroxylase domain 2 (2021), ChemBioChem, 22, 2521-2525 .
[BRENDA reference 764560] BRENDA reference 764560 
[Cockman 2019] Cockman, M.E.; Lippl, K.; Tian, Y.M.; Pegg, H.B.; Figg, W.D.; Abboud, M.I.; Heilig, R.; Fischer, R.; Myllyharju, J.; Schofield, C.J.; Ratcliffe, P.J. Lack of activity of recombinant HIF prolyl hydroxylases (PHDs) on reported non-HIF substrates (2019), eLife, 8, e46490 .
[Dengler 2021] Dengler, F.; Sova, S.; Salo, A.M.; Maeki, J.M.; Koivunen, P.; Myllyharju, J. Expression and roles of individual HIF prolyl 4-hydroxylase isoenzymes in the regulation of the hypoxia response pathway along the murine gastrointestinal epithelium (2021), Int. J. Mol. Sci., 22, 4038 .
[Myllykoski 2021] Myllykoski, M.; Sutinen, A.; Koski, M.; Kallio, J.; Raasakka, A.; Myllyharju, J.; Wierenga, R.; Koivunen, P. Structure of transmembrane prolyl 4-hydroxylase reveals unique organization of EF and dioxygenase domains (2021), J. Biol. Chem., 296, 100197 .
[Koivunen 2018] Koivunen, P.; Myllyharju, J. Kinetic analysis of HIF prolyl hydroxylases (2018), Methods Mol. Biol., 1742, 15-25 .